2,2-bis(hydroxymethyl)-1-azabicyclo(2,2,2,)octan-3-one
Homo sapiens, Comparative Toxicogenomics Database, MeSH C451219

2,2-bis(hydroxymethyl)-1-azabicyclo(2,2,2,)octan-3-one results in increased expression of:
- BAX, CDKN1A, MDM2 (PMID 21647879)

2,2-bis(hydroxymethyl)-1-azabicyclo(2,2,2,)octan-3-one results in increased expression of mRNA:
- BAX, CDKN1A (PMID 21109480)

2,2-bis(hydroxymethyl)-1-azabicyclo(2,2,2,)octan-3-one results in increased expression of protein:
- BAX, CDKN1A (PMID 21109480)

2,2-bis(hydroxymethyl)-1-azabicyclo(2,2,2,)octan-3-one results in decreased expression of protein:
- BCL2L1 (PMID 21109480)

2,2-bis(hydroxymethyl)-1-azabicyclo(2,2,2,)octan-3-one results in increased activity of protein:
- TP53 (PMID 15860260)

Interactions in context:
- Cisplatin promotes the reaction [2,2-bis(hydroxymethyl)-1-azabicyclo(2,2,2,)octan-3-one results in increased expression of BAX mRNA] (PMID 21109480)
- TP53 protein affects the reaction [2,2-bis(hydroxymethyl)-1-azabicyclo(2,2,2,)octan-3-one results in increased expression of BAX mRNA] (PMID 21109480)
- 2,2-bis(hydroxymethyl)-1-azabicyclo(2,2,2,)octan-3-one promotes the reaction [Cisplatin results in increased expression of BBC3 mRNA] (PMID 21109480)
- 2,2-bis(hydroxymethyl)-1-azabicyclo(2,2,2,)octan-3-one results in increased cleavage of and results in increased activity of CASP3 protein (PMID 21109480)
- Cisplatin promotes the reaction [2,2-bis(hydroxymethyl)-1-azabicyclo(2,2,2,)octan-3-one results in increased expression of CDKN1A mRNA] (PMID 21109480)
- Cisplatin promotes the reaction [2,2-bis(hydroxymethyl)-1-azabicyclo(2,2,2,)octan-3-one results in increased expression of CDKN1A protein] (PMID 21109480)
- TP53 protein affects the reaction [2,2-bis(hydroxymethyl)-1-azabicyclo(2,2,2,)octan-3-one results in increased expression of CDKN1A mRNA] (PMID 21109480)
- [2,2-bis(hydroxymethyl)-1-azabicyclo(2,2,2,)octan-3-one co-treated with Cisplatin] results in increased expression of PMAIP1 mRNA (PMID 21109480)
- 2,2-bis(hydroxymethyl)-1-azabicyclo(2,2,2,)octan-3-one inhibits the reaction [TP53 protein mutant form binds to TP73 protein] (PMID 21647879)
- 2,2-bis(hydroxymethyl)-1-azabicyclo(2,2,2,)octan-3-one promotes the reaction [Cisplatin results in increased localization of TP53 protein mutant form] (PMID 21109480)
- 2,2-bis(hydroxymethyl)-1-azabicyclo(2,2,2,)octan-3-one promotes the reaction [TP53 protein results in increased susceptibility to Resveratrol] (PMID 23152798)
- 2,2-bis(hydroxymethyl)-1-azabicyclo(2,2,2,)octan-3-one results in increased expression of and results in increased localization of and results in increased activity of TP53 protein mutant form (PMID 21109480)
- TP53 protein mutant form results in increased activity of 2,2-bis(hydroxymethyl)-1-azabicyclo(2,2,2,)octan-3-one (PMID 21647879)
- 2,2-bis(hydroxymethyl)-1-azabicyclo(2,2,2,)octan-3-one inhibits the reaction [Progestins results in increased expression of VEGFA mRNA] (PMID 15860260)
